The Mdm2-MdmX-p53 signaling pathway
Using Mouse Models to Explore MDM-p53 Signaling in Development, Cell Growth, and Tumorigenesis. Hugh S. Gannon, et al. Genes Cancer. 2012 Mar;3(3-4):209-218. PMC3494369, F1

The Mdm2-MdmX-p53 signaling pathway. Mdm2 and MdmX expression is upregulated by p53 due to the presence of intragenic p53 promoter response elements (triangles). The subsequent increase in MDM proteins results in the inhibition of p53 functions due to p53 and Mdm2/MdmX complex formation.

Possible Homo sapiens genes, matched automatically to the figure's text: MDM2, TP53, MDM4
